A KEGG ortholog group

Pathways
* Biosynthesis of siderophore group nonribosomal peptides (map01053)

Functional classification
* KEGG Orthology (KO) > Brite Hierarchies > Protein families: metabolism > Polyketide biosynthesis proteins
* Polyketide biosynthesis proteins > Nonribosomal peptide synthetase (NRPS) > Nonlinear NRPS > this ortholog

Name of this ortholog: vibriobactin synthetase
KEGG ortholog K04778
Symbol: vibH

Cross-references
* COG: COG1020
* GO: 0016880

References
* Keating TA et al. Vibriobactin biosynthesis in Vibrio cholerae: VibH is an amide synthase homologous to nonribosomal peptide synthetase condensation domains. Biochemistry 39:15513-21 (2000) doi:10.1021/bi001651a
